methoxy mycolate (1 cyclopropanated ring) (cpd15990) in ModelSEED biochemistry

formula C84H165O4, charge -1, mass 1237.0

BiGG mmmycolate

Formed in:
- 2 H2O + carboxy hexacosanoyl-CoA + cyclopropanated methyl hydroxy methoxy meroacid AMP (1 cyclopropane ring) <=> CoA + CO2 + AMP + 2 H+ + methoxy mycolate (1 cyclopropanated ring) (rxn10657)
Consumed in:
- methoxy mycolate (1 cyclopropanated ring) <=> mycolate compounds (all) (rxn10648)
- 2 H+ + TRHL + methoxy mycolate (1 cyclopropanated ring) + mycolate (2 cyclopropanated rings) <=> 2 H2O + trehalose dimycolate (alpha mycolate+methoxymycolate) (rxn10741)
- methoxy mycolate (1 cyclopropanated ring) + M_Polyprenyl_mannose <=> H+ + M_PPM_methoxy_mycolate__1_cyclopropanated_ring (rxn11361)